# MSR1, macrophage scavenger receptor 1 (Macaca mulatta)

Lipid-related gene in the LIPID MAPS Proteome Database (LMP014380). Gene ID 709365.

Alternate names: macrophage scavenger receptor 1;
Map Location: chromosome:8